Target: ADGRL2
Class: G protein-coupled receptor
Family: Adhesion Class GPCRs
Genes: human ADGRL2; mouse Adgrl2; rat Adgrl2

Ligands:
α-latrotoxin (agonist, full agonist; pKd 8.9; rat; PMID 10026162)
AJ-292 (antagonist; pKi 7.7; human)
AJ-292 (antagonist; pIC50 7.7; human)